TBKBP1 (Homo sapiens): relations recorded in Comparative Toxicogenomics Database
Pathway Commons computed the links between genes from records about chemicals. Many just mean that two genes share a chemical or a treatment in the cited papers.

TBKBP1 has its expression controlled by ESR2 [PMID 20404318].
TBKBP1 is affected by 17beta-estradiol [PMID 20404318, 31614463]; 2,3,7,8-tetrachlorodibenzodioxine [PMID 21296121, 33387578, 34747641]; CGP 52608 [PMID 28238834]; FR900359 [PMID 37730182]; all-trans-retinoic acid [PMID 15498508]; aristolochic acid A [PMID 33212167]; benzo[a]pyrene [PMID 27901495]; cisplatin [PMID 27594783]; diallyl trisulfide [PMID 34995734]; dicrotophos [PMID 28302478]; lead(0) [PMID 28903495]; methotrexate [PMID 17400583]; methylarsonous acid [PMID 24625837]; sunitinib [PMID 31533062]; tamibarotene [PMID 15498508]; urethane [PMID 28818685]; valproic acid [PMID 29154799].
TBKBP1 is in a complex with RORA.